Tmprss13 (MGI:MGI:2682935)
Organism: Mus musculus
Type: Gene Ontology causal activity model

Annotated activities:
- Tmprss13 acts causally upstream of or within establishment of skin barrier (occurs in epidermis cornified layer) [PMID 24832573]